microRNA: hsa-miR-6842-5p
Species: Homo sapiens
Database: miRTarBase
Content: experimentally tested microRNA to target interactions; genes are those of the organism named

Weak evidence from HITS-CLIP, PMID 19536157 (2):
- HACD4 (3-hydroxyacyl-CoA dehydratase 4)
- ULK2 (unc-51 like autophagy activating kinase 2)

Weak evidence from HITS-CLIP, PMID 23706177 (1):
- DBT (dihydrolipoamide branched chain transacylase E2)

Weak evidence from HITS-CLIP, PMID 23824327 (3):
- ZDHHC20 (zDHHC palmitoyltransferase 20)
- TXNL4B (thioredoxin like 4B)
- POMGNT1 (protein O-linked mannose N-acetylglucosaminyltransferase 1 (beta 1,2-))

Weak evidence from HITS-CLIP, PMID 24906430 (1):
- PYGO1 (pygopus family PHD finger 1)

Weak evidence from HITS-CLIP, PMID 27418678 (5):
GRIK2, NMNAT2, MYO5A, ZC3H12D, ERBB3

Weak evidence from HITS-CLIP, PMID 28735896 (1):
ITPA

Weak evidence from PAR-CLIP, PMID 20371350 (4):
TGOLN2, RUNX3, GRIN2D, PTPRF

Weak evidence from PAR-CLIP, PMID 21572407 (3):
- GIGYF1 (GRB10 interacting GYF protein 1)
- TMEM63A (transmembrane protein 63A)
- TNRC18P2 (trinucleotide repeat containing 18 pseudogene 2)

Weak evidence from PAR-CLIP, PMID 22012620 (1):
- CLASP1 (cytoplasmic linker associated protein 1)

Weak evidence from PAR-CLIP, PMID 22100165 (1):
- ACP3 (acid phosphatase 3)

Weak evidence from PAR-CLIP, PMID 23446348 (8):
- DFFA (DNA fragmentation factor subunit alpha)
- KCNE3 (potassium voltage-gated channel subfamily E regulatory subunit 3)
- KHSRP (KH-type splicing regulatory protein)
- QSOX1 (quiescin sulfhydryl oxidase 1)
- RAB3B (RAB3B, member RAS oncogene family)
- ZBTB47 (zinc finger and BTB domain containing 47)
- ZFP30 (ZFP30 zinc finger protein)
- ZNF799 (zinc finger protein 799)

Weak evidence from PAR-CLIP, PMID 23592263 (61):
- CCNY (cyclin Y)
- OTUB1 (OTU deubiquitinase, ubiquitin aldehyde binding 1)
- RBM28 (RNA binding motif protein 28)
- SAA1 (serum amyloid A1)
- PHYKPL (5-phosphohydroxy-L-lysine phospho-lyase)
- KLF16 (KLF transcription factor 16)
- PLA2G2C (phospholipase A2 group IIC)
- FTSJ3 (FtsJ RNA 2'-O-methyltransferase 3)
- CXCL16 (C-X-C motif chemokine ligand 16)
- UNC5B (unc-5 netrin receptor B)
- TP53 (tumor protein p53)
- BCL3 (BCL3 transcription coactivator)
- GXYLT2 (glucoside xylosyltransferase 2)
- HEMK1 (HemK methyltransferase 1, mitochondrial release factors N(5)-glutamine)
- RTN4R (reticulon 4 receptor)
- NEDD9 (neural precursor cell expressed, developmentally down-regulated 9)
- RAB15 (RAB15, member RAS oncogene family)
- RCE1 (Ras converting CAAX endopeptidase 1)
- PLEC (plectin)
- CDKN1A (cyclin dependent kinase inhibitor 1A)
- NGFR (nerve growth factor receptor)
- C19orf53 (chromosome 19 open reading frame 53)
- IL2RB (interleukin 2 receptor subunit beta)
- CALR (calreticulin)
- RICTOR (RPTOR independent companion of MTOR complex 2)
- MID1IP1 (MID1 interacting protein 1)
- TEX261 (testis expressed 261)
- CYP2B6 (cytochrome P450 family 2 subfamily B member 6)
- MFRP (membrane frizzled-related protein)
- TM9SF3 (transmembrane 9 superfamily member 3)
- SETD1B (SET domain containing 1B, histone lysine methyltransferase)
- VANGL1 (VANGL planar cell polarity protein 1)
- DCX (doublecortin)
- STMN3 (stathmin 3)
- RUSF1 (RUS family member 1)
- ZC3H12B (zinc finger CCCH-type containing 12B)
- PPP6R1 (protein phosphatase 6 regulatory subunit 1)
- UBALD1 (UBA like domain containing 1)
- LAMC1 (laminin subunit gamma 1)
- CCDC6 (coiled-coil domain containing 6)
- ANK1 (ankyrin 1)
- TPM3 (tropomyosin 3)
- DDX39B (DExD-box helicase 39B)
- LY6E (lymphocyte antigen 6 family member E)
- SESTD1 (SEC14 and spectrin domain containing 1)
- TRIM44 (TRIM family member 44)
- KCNK3 (potassium two pore domain channel subfamily K member 3)
- CAPN15 (calpain 15)
- PPM1F (protein phosphatase, Mg2+/Mn2+ dependent 1F)
- PNPLA6 (patatin like domain 6, lysophospholipase)
- TXLNA (taxilin alpha)
- RHOXF2B (Rhox homeobox family member 2B)
- RAB2A (RAB2A, member RAS oncogene family)
- ARMH3 (armadillo like helical domain containing 3)
- RREB1 (ras responsive element binding protein 1)
- ZNF436 (zinc finger protein 436)
- ZNF467 (zinc finger protein 467)
- FXR2 (FMR1 autosomal homolog 2)
- ARL8A (ARF like GTPase 8A)
- VSIR (V-set immunoregulatory receptor)
- DDA1 (DET1 and DDB1 associated 1)

Weak evidence from PAR-CLIP, PMID 24398324 (1):
- ANKRD45 (ankyrin repeat domain 45)

Weak evidence from PAR-CLIP, PMID 26701625 (49):
- ARL4C (ARF like GTPase 4C)
- AP1S1 (adaptor related protein complex 1 subunit sigma 1)
- PLD3 (phospholipase D family member 3)
- ZNF251 (zinc finger protein 251)
- GET3 (guided entry of tail-anchored proteins factor 3, ATPase)
- TMEM138 (transmembrane protein 138)
- EFNB1 (ephrin B1)
- CNBP (CCHC-type zinc finger nucleic acid binding protein)
- FKBP8 (FKBP prolyl isomerase 8)
- CTXN1 (cortexin 1)
- BCL2L1 (BCL2 like 1)
- SH3BP1 (SH3 domain binding protein 1)
- NAB2 (NGFI-A binding protein 2)
- RAB1B (RAB1B, member RAS oncogene family)
- HOXB6 (homeobox B6)
- MTSS2 (MTSS I-BAR domain containing 2)
- NFIC (nuclear factor I C)
- TCF3 (transcription factor 3)
- DAB2IP (DAB2 interacting protein)
- POLR2E (RNA polymerase II, I and III subunit E)
- SCAMP4 (secretory carrier membrane protein 4)
- NLE1 (notchless homolog 1)
- FKBP4 (FKBP prolyl isomerase 4)
- E2F4 (E2F transcription factor 4)
- ARHGDIA (Rho GDP dissociation inhibitor alpha)
- TFAP4 (transcription factor AP-4)
- CD276 (CD276 molecule)
- HOXA7 (homeobox A7)
- DOT1L (DOT1 like histone lysine methyltransferase)
- IER2 (immediate early response 2)
- GPS1 (G protein pathway suppressor 1)
- DUS2 (dihydrouridine synthase 2)
- PKM (pyruvate kinase M1/2)
- SECISBP2L (SECIS binding protein 2 like)
- TMEM51 (transmembrane protein 51)
- MIDN (midnolin)
- NACC1 (nucleus accumbens associated 1)
- LMNB2 (lamin B2)
- ASB16 (ankyrin repeat and SOCS box containing 16)
- GALNT10 (polypeptide N-acetylgalactosaminyltransferase 10)
- DCXR (dicarbonyl and L-xylulose reductase)
- COL1A1 (collagen type I alpha 1 chain)
- ZC3H7B (zinc finger CCCH-type containing 7B)
- P4HB (prolyl 4-hydroxylase subunit beta)
- FBXL19 (F-box and leucine rich repeat protein 19)
- SPSB1 (splA/ryanodine receptor domain and SOCS box containing 1)
- ZBTB46 (zinc finger and BTB domain containing 46)
- CBX8 (chromobox 8)
- ITGA11 (integrin subunit alpha 11)

Weak evidence from PAR-CLIP, PMID 27292025 (8):
RNF40, TLN1, NDUFB11, SGSM2, SPCS3, ATL2, RHOB, GSTO1
